Organism: Pelobacter propionicus (strain DSM 2379 / NBRC 103807 / OttBd1)

Sub-pathway: phosphatidylethanolamine from CDP-diacylglycerol
Step 2 of 2: Phosphatidylserine decarboxylase proenzyme, gene psd (Ppro_2554), UniProt A1AS38, EC 4.1.1.65
  a 1,2-diacyl-sn-glycero-3-phospho-L-serine + H(+) = a 1,2-diacyl-sn-glycero-3-phosphoethanolamine + CO2 [RHEA:20828]
  Cofactors: pyruvate
  Location: Cell membrane; Peripheral membrane protein
  Evidence for the pathway: by sequence model

Pathway: phosphatidylethanolamine biosynthesis (phospholipid metabolism) in Pelobacter propionicus (strain DSM 2379 / NBRC 103807 / OttBd1).
